MNXR157790: Metabolism (Formation/Degradation) of GlnProGlu

Reaction: L-proline + L-glutamine + L-glutamate = Glutaminyl-Prolyl-Glutamate + 2 H2O
Mass and charge balanced.
Compounds:
- L-proline (MNXM114; chebi:60039), C5H9NO2, charge 0, SMILES O=C([O-])[C@@H]1CCC[NH2+]1
- L-glutamine (MNXM37; chebi:58359), C5H10N2O3, charge 0, SMILES NC(=O)CC[C@H]([NH3+])C(=O)[O-]
- L-glutamate (MNXM741173; chebi:29985), C5H8NO4, charge -1, SMILES [NH3+][C@@H](CCC(=O)[O-])C(=O)[O-]
- Glutaminyl-Prolyl-Glutamate (MNXM744710; biggM:glnproglu), C15H23N4O7, charge -1, SMILES NC(=O)CC[C@@H](N)C(=O)N1CCC[C@@H]1C(=O)N[C@H](CCC(=O)[O-])C(=O)O
- H2O (WATER; mnx:WATER), H2O, charge 0, SMILES [H]O[H]

The same reaction in each source database:
- BiGG GLNPROGLUr (Metabolism (Formation/Degradation) of GlnProGlu): L-Glutamine + L-Glutamate + L-Proline = 2 H2O H2O + Glutaminyl-Prolyl-Glutamate
- VMH GLNPROGLUr: 2 Water + Glutaminyl-Prolyl-Glutamate => L-glutamate + L-glutamine + L-proline
